Pyridoxal 5'-phosphate biosynthesis in Pelotomaculum thermopropionicum (strain DSM 13744 / JCM 10971 / SI)

Class: Cofactor biosynthesis

Member: Pyridoxal 5'-phosphate synthase subunit PdxT, gene pdxT (PTH_0010), UniProt A5D6D2, EC 4.3.3.6, 3.5.1.2
  aldehydo-D-ribose 5-phosphate + D-glyceraldehyde 3-phosphate + L-glutamine = pyridoxal 5'-phosphate + L-glutamate + phosphate + 3 H2O + H(+) [RHEA:31507]
  L-glutamine + H2O = L-glutamate + NH4(+) [RHEA:15889]
  Evidence for the pathway: by sequence model
